iEcDH1_1363: Exchange and demand reactions
Organism: Escherichia coli DH1
373 reactions.

Boundary reactions, extracellular space, leaves the system: Guanosine 3 phosphate; 3-(3-hydroxy-phenyl)propionate; 3 UMP; 3-hydroxycinnamic acid; 3-Hydroxypropanoate; DIMP C10H12N4O7P; 4-Aminobutanoate; 4-Hydroxyphenylacetaldehyde; 5-Dehydro-D-gluconate; 5-Methylthio-D-ribose; L-alanine-D-glutamate; Deoxyinosine; L-alanine-D-glutamate-meso-2,6-diaminoheptanedioate; L-alanine-D-glutamate-meso-2,6-diaminoheptanedioate-D-alanine; L-alanine-L-glutamate; (R)-Propane-1,2-diol; Acetate; Dimethyl sulfide; Acetoacetate; Acetaldehyde; (S)-Propane-1,2-diol; 1,4-alpha-D-glucan; 1,5-Diaminopentane; N-Acetyl-D-galactosamine; Dimethyl sulfoxide; N-Acetyl-D-galactosamine 1-phosphate; N-Acetyl-D-glucosamine; N-Acetyl-D-glucosamine 1-phosphate; N-Acetyl-D-mannosamine; N-Acetylmuramate; N-Acetylneuraminate; 4-Amino-4-deoxy-L-arabinose modified core oligosaccharide lipid A; O-Acetyl-L-serine; 2',3'-Cyclic AMP; 2',3'-Cyclic CMP; 2',3'-Cyclic GMP; 2',3'-Cyclic UMP; 2,3-diaminopropionate; Meso-2,6-Diaminoheptanedioate; 2-Dehydro-3-deoxy-D-gluconate; 3,4-Dihydroxyphenylacetaldehyde; 3 AMP; 3 CMP; Adenine; Adenosine; Adenosylcobalamin; Silver; Dopamine; Agmatine; 2-Oxoglutarate; Beta-Alanine; Hepta-acylated KDO(2)-lipid (A); Hexadecanoate (n-C16:0); Hexadecenoate (n-C16:1); D-Alanine; Mercury charged 2; Doxorubicin; L-Histidine; D-Alanyl-D-alanine; DTMP; D-Allose; Allantoin; AMP; N-Acetyl-D-glucosamine(anhydrous)N-Acetylmuramic acid; L-Arabinose; Arbutin; L-Homoserine; Hexanoate (n-C6:0); Hypoxanthine; L-Idonate; L-Isoleucine; IMP; Indole; Aerobactin minus Fe3; Aerobactin; Myo-Inositol; L-Arginine; DUMP; L-Ascorbate; L-Asparagine; Inosine; KDO(2)-lipid IV(A); D-Lactate; Deoxyuridine; L-Lactate; Biotin; Butyrate (n-C4:0); Lactose; (enterobacterial common antigen)x4 core oligosaccharide lipid A; L-Leucine; KDO(2)-lipid (A); Butanesulfonate; Cobinamide; Cold adapted KDO(2)-lipid (A); Lipoate; L-Lysine; Cadmium; Cys Gly; L-Lyxose; D-Malate; N,N'-diacetylchitobiose; Phosphoethanolamine KDO(2)-lipid (A); Maltose; Maltohexaose; Citrate; Chloramphenicol; Maltopentaose; Enterochelin; Maltotriose; CMP; Maltotetraose; Ethanolamine; D-Mannose; Core oligosaccharide lipid A; Ethanesulfonate; Core oligosaccharide lipid A diphosphate; D-Mannose 6-phosphate; 2(alpha-D-Mannosyl)-D-glycerate; Coprogen; Ethanol; Coprogen unloaded (no Fe(III)); L-Carnitine; Melibiose; Methanol; D-Carnitine; D-Methionine; D-Fructose 6-phosphate; L-Methionine; L-methionine-R-sulfoxide; L-Methionine Sulfoxide; Cytosine; Cu+; Hydrogen cyanide; Cyanate; Minocycline; Myo-Inositol hexakisphosphate; D-Cysteine; Formaldehyde; L-Cysteine; Cytidine; S-Methyl-L-methionine; Deoxyadenosine; DAMP; Decanoate (n-C10:0); D-Mannitol; Methanesulfonate; Nitrous oxide; DCMP; Deoxycytidine; Dodecanoate (n-C12:0).
Boundary reactions, extracellular space, leaves the system: DGMP; Nicotinate; Deoxyguanosine; Fe(III)dicitrate; NMN; Dihydroxyacetone; Nitric oxide; Nitrite; Nitrate; Novobiocin; O-Phospho-L-serine; Putrescine; (O16 antigen)x4 core oligosaccharide lipid A; Ferric 2,3-dihydroxybenzoylserine; Pyridoxamine; Pyridoxal; Superoxide anion; Pyridoxine; Octadecanoate (n-C18:0); Fe(III)hydroxamate; Octadecenoate (n-C18:1); Octanoate (n-C8:0); Ornithine; Quinate; Alpha-D-Ribose 5-phosphate; Orotate; Rifampin; Fe(III)hydoxamate, unloaded; D-Ribose; Phenylacetaldehyde; Phenethylamine; L-Rhamnose; L-Phenylalanine; D-Sorbitol; Ferrichrome; Protoheme; D-Serine; L-Serine; Ferrichrome minus Fe(III); Shikimate; Sulfur dioxide; Sulfite; (R)-Pantothenate; Propionate (n-C3:0); Propanal; Phenylpropanoate; Phosphonate; L-Proline; L-Prolinylglycine; Fe-enterobactin; Psicoselysine; Spermidine; Succinate; Sucrose; Generic ferrioxamine-Fe-III; Sulfoacetate; D-tartrate; Ferroxamine minus Fe(3); L-tartrate; Taurine; Formate; Thiocyanate; Thiamin; L-Threonine; L-Threonine O-3-phosphate; D-Fructose; Thymine; Thymidine; Trimethylamine; Trimethylamine N-oxide; Trehalose; L-Tryptophan; Fructoselysine; Thiosulfate; Tetradecanoate (n-C14:0); Tetradecenoate (n-C14:1); Tetracycline; D-Fructuronate; Tyramine; L-Fucose; L-Tyrosine; Fumarate; Phosphotyrosine; UDP-N-acetyl-D-glucosamine; UDP-N-acetyl-D-galactosamine; UDPglucose; UDPgalactose; UDP-D-glucuronate; UMP; Uracil; Fusidic acid; Urea; Uridine; L-Valine; Xanthine; D-Glucose 1-phosphate; Xanthosine 5'-phosphate; Xanthosine; Sn-Glycero-3-phosphocholine; D-Xylose; L-Xylulose; Sn-Glycero-3-phosphoethanolamine; Glycerophosphoglycerol; Sn-Glycero-3-phospho-1-inositol; Glycerophosphoserine; D-Glucose 6-phosphate; D-Galactose; Beta D-Galactose; Alpha-D-Galactose 1-phosphate; D-Galactarate; D-Galactonate; L-Galactonate; Galactitol; D-Galacturonate; D-Glucosamine; D-Glucosamine 6-phosphate; GDP; D-Gluconate; D-Glucarate; D-Glucuronate; D-Glucuronate 1-phosphate; L-Glutamine; L-Glutamate; Glycine; D-Glyceraldehyde; Glycine betaine; (R)-Glycerate; Glycerol 2-phosphate; Glycerol 3-phosphate; Glycolate; GMP; Guanosine; Oxidized glutathione; Reduced glutathione; GTP; Guanine; Hydrogen; Hydrogen peroxide; Hydrogen sulfide; Hepta-acylated core oligosaccharide lipid A (E. coli); Ferrioxamine-G-fe; 2-3-dihydroxybenzoylserine trimer; Tetrathionate; Salmochelin-S4; Oxaloacetate; Salmochelin-S2-Fe-III; 4-Hydroxyphenylacetate; 4-Aminobenzoate; L Cystine; 2-3-dihydroxybenzoylserine trimer-Fe-III.
Boundary reactions, extracellular space, leaves the system: Ferrioxamine-B; Tricarballylate; Trithionate; 4-Hydroxy-L-threonine; Ferrioxamine-E-fe; Deoxyribose; Ferrioxamine-B-fe; Salmochelin-S4-Fe-III; D-Glycerate 2-phosphate; Ferrioxamine-E; Phosphoenolpyruvate; Formamide; Membrane LPS mixture; 3 Nitrotyramine; Salmochelin-SX; 2-Aminoethylphosphonate; Isocitrate; 6 Aminopenicillanic acid; O-antigen-x20-core-oligosaccharide-lipid-A; Residual-atoms-of-reaction-DMBZIDSYN; Penicillin G; Phenylacetic acid; Undecaprenyl diphosphate galactose-rhamnose-mannose-abequose; Salicin; D Galactosamine; Salmochelin-S2; Raffinose; D Arabinose; N Ribosylnicotinamide; Aminoimidazole-riboside; 1-deoxy-D-xylulose; 3-Phospho-D-glycerate; D-Tagatose; Undecaprenyl diphosphate galactose-rhamnose-mannose-abequose-acetyl; L-gulonate; Ferrioxamine-G; Diacetyl C4H6O2; Cellobiose; R R 2 3 Butanediol C4H10O2; Ribitol; Benzoate; 1,3-Propanediol; D-Arabitol; Iron; KO-KDO-LIPID A; 3 Hydroxyphenylacetic acid; O6 antigen x4 core oligosaccharide lipid A; 4 Hydroxyphenylacetic acid.
Boundary reactions, extracellular space, both ways: Potassium; Calcium; Cob(I)alamin; Chloride; CO2; Co2+; Magnesium; Copper; Manganese; Fe2+; Molybdate; Iron (Fe3+); Sodium; Ammonium; Nickel; O2; Selenate; Phosphate; Selenite; Sulfate; Tungstate; Zinc; D-Glucose; H+; H2O.